menadiol + (2E,6E,10E)-geranylgeranyl diphosphate = menaquinol-4 + diphosphate
Rhea reaction RHEA:74083

Left side:
- menadiol: CHEBI:6746; formula C11H10O2, charge 0; SMILES Cc1cc(O)c2ccccc2c1O
- (2E,6E,10E)-geranylgeranyl diphosphate [2-trans,6-trans,10-trans-geranylgeranyl diphosphate(3−)]: CHEBI:58756; formula C20H33O7P2, charge -3; SMILES CC(C)=CCC/C(C)=C/CC/C(C)=C/CC/C(C)=C/COP(=O)([O-])OP(=O)([O-])[O-]
Right side:
- menaquinol-4: CHEBI:193091; formula C31H42O2, charge 0; SMILES CC(C)=CCC/C(C)=C/CC/C(C)=C/CC/C(C)=C/Cc1c(C)c(O)c2ccccc2c1O
- diphosphate [diphosphate(3−)]: CHEBI:33019; formula HO7P2, charge -3; SMILES O=P([O-])([O-])OP(=O)([O-])O
Reaction SMILES (left to right): CC1=CC(O)=C2C=CC=CC2=C1O.CC(C)=CCC/C(C)=C/CC/C(C)=C/CC/C(C)=C/COP(=O)([O-])OP(=O)([O-])[O-]>>CC(C)=CCC/C(C)=C/CC/C(C)=C/CC/C(C)=C/CC1=C(\O)C2=CC=CC=C2/C(O)=C\1C.O=P([O-])([O-])OP(=O)([O-])O
Status: approved, chemically balanced.
Gene Ontology function: GO:0120566 menadiol geranylgeranyltransferase activity
Cross-references: MetaCyc RXN-19669

Enzymes curated in Swiss-Prot (8 proteins, 8 organisms):
- Homo sapiens (Human): UBIAD1, UbiA prenyltransferase domain-containing protein 1 (Q9Y5Z9; physiological direction left-to-right; experimental; PMID:20953171)
- Ailuropoda melanoleuca (Giant panda): UBIAD1, UbiA prenyltransferase domain-containing protein 1 (D2HKB0; physiological direction left-to-right; by similarity)
- Danio rerio (Zebrafish) (Brachydanio rerio): ubiad1, UbiA prenyltransferase domain-containing protein 1 (E7FB98; physiological direction left-to-right; by similarity)
- Dictyostelium discoideum (Social amoeba): ubiad1, UbiA prenyltransferase domain-containing protein 1 (Q54K99; physiological direction left-to-right; by similarity)
- Gallus gallus (Chicken): UBIAD1, UbiA prenyltransferase domain-containing protein 1 (Q5ZKS8; physiological direction left-to-right; by similarity)
- Mus musculus (Mouse): Ubiad1, UbiA prenyltransferase domain-containing protein 1 (Q9DC60; physiological direction left-to-right; by similarity)
- Rattus norvegicus (Rat): Ubiad1, UbiA prenyltransferase domain-containing protein 1 (D3ZG27; physiological direction left-to-right; by similarity)
- Xenopus tropicalis (Western clawed frog) (Silurana tropicalis): ubiad1, UbiA prenyltransferase domain-containing protein 1 (Q28HR4; physiological direction left-to-right; by similarity)

Literature: PMID:20953171
